# GNAL (part 1 of 2)
Type: protein
Organism: Homo sapiens
Identifier: P38405
Protein name: Guanine nucleotide-binding protein G(olf) subunit alpha

Curated causal relations that act on it:
1. ADORA2A (Adenosine receptor A2a) up-regulates the activity of GNAL by binding.
  Evidence (PMID 31160049; Homo sapiens, HEK-293A cell; GPCR-Ga dataset): Here we systematically quantified ligand-induced interactions between 148 GPCRs and all 11 unique G alpha subunit C-termini. For each receptor, we probed chimeric G alpha subunit activation via a transforming growth factor-alpha (TGF alpha) shedding response in HEK293 cells lacking endogenous Gq/11- and G12/13- signaling.   We defined positive coupling if any member of the subfamily scored LogRAi ≥ -1 and negative coupling if all of the members scored LogRAi < -1 (Figure 3A-B). ROC analysis gives AUC = 0.78 (Figure S4A) when considering high-confidence known coupling data and suggested a threshold of LogRAi ≥ -1.0 for defining true couplings.   The score associated to this interaction has a LogRAi ≥ -1.0.
2. ADORA2B (Adenosine receptor A2b) up-regulates the activity of GNAL by binding.
  Evidence (PMID 31160049; Homo sapiens; GPCR-Ga dataset): Here we systematically quantified ligand-induced interactions between 148 GPCRs and all 11 unique G alpha subunit C-termini. For each receptor, we probed chimeric G alpha subunit activation via a transforming growth factor-alpha (TGF alpha) shedding response in HEK293 cells lacking endogenous Gq/11- and G12/13- signaling.   We defined positive coupling if any member of the subfamily scored LogRAi ≥ -1 and negative coupling if all of the members scored LogRAi < -1 (Figure 3A-B). ROC analysis gives AUC = 0.78 (Figure S4A) when considering high-confidence known coupling data and suggested a threshold of LogRAi ≥ -1.0 for defining true couplings.   The score associated to this interaction has a LogRAi ≥ -1.0.
3. ADRA1A (Alpha-1A adrenergic receptor) up-regulates the activity of GNAL by binding.
  Evidence (PMID 31160049; Homo sapiens, HEK-293A cell; GPCR-Ga dataset): Here we systematically quantified ligand-induced interactions between 148 GPCRs and all 11 unique G alpha subunit C-termini. For each receptor, we probed chimeric G alpha subunit activation via a transforming growth factor-alpha (TGF alpha) shedding response in HEK293 cells lacking endogenous Gq/11- and G12/13- signaling.   We defined positive coupling if any member of the subfamily scored LogRAi ≥ -1 and negative coupling if all of the members scored LogRAi < -1 (Figure 3A-B). ROC analysis gives AUC = 0.78 (Figure S4A) when considering high-confidence known coupling data and suggested a threshold of LogRAi ≥ -1.0 for defining true couplings.   The score associated to this interaction has a LogRAi ≥ -1.0.
4. ADRA1B (Alpha-1B adrenergic receptor) up-regulates the activity of GNAL by binding.
  Evidence (PMID 31160049; Homo sapiens, HEK-293A cell; GPCR-Ga dataset): Here we systematically quantified ligand-induced interactions between 148 GPCRs and all 11 unique G alpha subunit C-termini. For each receptor, we probed chimeric G alpha subunit activation via a transforming growth factor-alpha (TGF alpha) shedding response in HEK293 cells lacking endogenous Gq/11- and G12/13- signaling.   We defined positive coupling if any member of the subfamily scored LogRAi ≥ -1 and negative coupling if all of the members scored LogRAi < -1 (Figure 3A-B). ROC analysis gives AUC = 0.78 (Figure S4A) when considering high-confidence known coupling data and suggested a threshold of LogRAi ≥ -1.0 for defining true couplings.   The score associated to this interaction has a LogRAi ≥ -1.0.
5. ADRA1D (Alpha-1D adrenergic receptor) up-regulates the activity of GNAL by binding.
  Evidence (PMID 31160049; Homo sapiens, HEK-293A cell; GPCR-Ga dataset): Here we systematically quantified ligand-induced interactions between 148 GPCRs and all 11 unique G alpha subunit C-termini. For each receptor, we probed chimeric G alpha subunit activation via a transforming growth factor-alpha (TGF alpha) shedding response in HEK293 cells lacking endogenous Gq/11- and G12/13- signaling.   We defined positive coupling if any member of the subfamily scored LogRAi ≥ -1 and negative coupling if all of the members scored LogRAi < -1 (Figure 3A-B). ROC analysis gives AUC = 0.78 (Figure S4A) when considering high-confidence known coupling data and suggested a threshold of LogRAi ≥ -1.0 for defining true couplings.   The score associated to this interaction has a LogRAi ≥ -1.0.
6. ADRB1 (Beta-1 adrenergic receptor) up-regulates the activity of GNAL by binding.
  Evidence (PMID 31160049; Homo sapiens, HEK-293A cell; GPCR-Ga dataset): Here we systematically quantified ligand-induced interactions between 148 GPCRs and all 11 unique G alpha subunit C-termini. For each receptor, we probed chimeric G alpha subunit activation via a transforming growth factor-alpha (TGF alpha) shedding response in HEK293 cells lacking endogenous Gq/11- and G12/13- signaling.   We defined positive coupling if any member of the subfamily scored LogRAi ≥ -1 and negative coupling if all of the members scored LogRAi < -1 (Figure 3A-B). ROC analysis gives AUC = 0.78 (Figure S4A) when considering high-confidence known coupling data and suggested a threshold of LogRAi ≥ -1.0 for defining true couplings.   The score associated to this interaction has a LogRAi ≥ -1.0.
7. ADRB2 (Beta-2 adrenergic receptor) up-regulates the activity of GNAL by binding.
  Evidence (PMID 31160049; Homo sapiens, HEK-293A cell; GPCR-Ga dataset): Here we systematically quantified ligand-induced interactions between 148 GPCRs and all 11 unique G alpha subunit C-termini. For each receptor, we probed chimeric G alpha subunit activation via a transforming growth factor-alpha (TGF alpha) shedding response in HEK293 cells lacking endogenous Gq/11- and G12/13- signaling.   We defined positive coupling if any member of the subfamily scored LogRAi ≥ -1 and negative coupling if all of the members scored LogRAi < -1 (Figure 3A-B). ROC analysis gives AUC = 0.78 (Figure S4A) when considering high-confidence known coupling data and suggested a threshold of LogRAi ≥ -1.0 for defining true couplings.   The score associated to this interaction has a LogRAi ≥ -1.0.
8. ADRB3 (Beta-3 adrenergic receptor) up-regulates the activity of GNAL by binding.
  Evidence (PMID 31160049; Homo sapiens; GPCR-Ga dataset): Here we systematically quantified ligand-induced interactions between 148 GPCRs and all 11 unique G alpha subunit C-termini. For each receptor, we probed chimeric G alpha subunit activation via a transforming growth factor-alpha (TGF alpha) shedding response in HEK293 cells lacking endogenous Gq/11- and G12/13- signaling.   We defined positive coupling if any member of the subfamily scored LogRAi ≥ -1 and negative coupling if all of the members scored LogRAi < -1 (Figure 3A-B). ROC analysis gives AUC = 0.78 (Figure S4A) when considering high-confidence known coupling data and suggested a threshold of LogRAi ≥ -1.0 for defining true couplings.   The score associated to this interaction has a LogRAi ≥ -1.0.
9. AVPR1A (Vasopressin V1a receptor) up-regulates the activity of GNAL by binding.
  Evidence (PMID 31160049; Homo sapiens, HEK-293A cell; GPCR-Ga dataset): Here we systematically quantified ligand-induced interactions between 148 GPCRs and all 11 unique G alpha subunit C-termini. For each receptor, we probed chimeric G alpha subunit activation via a transforming growth factor-alpha (TGF alpha) shedding response in HEK293 cells lacking endogenous Gq/11- and G12/13- signaling.   We defined positive coupling if any member of the subfamily scored LogRAi ≥ -1 and negative coupling if all of the members scored LogRAi < -1 (Figure 3A-B). ROC analysis gives AUC = 0.78 (Figure S4A) when considering high-confidence known coupling data and suggested a threshold of LogRAi ≥ -1.0 for defining true couplings.   The score associated to this interaction has a LogRAi ≥ -1.0.
10. AVPR1B (Vasopressin V1b receptor) up-regulates the activity of GNAL by binding.
  Evidence (PMID 31160049; Homo sapiens, HEK-293A cell; GPCR-Ga dataset): Here we systematically quantified ligand-induced interactions between 148 GPCRs and all 11 unique G alpha subunit C-termini. For each receptor, we probed chimeric G alpha subunit activation via a transforming growth factor-alpha (TGF alpha) shedding response in HEK293 cells lacking endogenous Gq/11- and G12/13- signaling.   We defined positive coupling if any member of the subfamily scored LogRAi ≥ -1 and negative coupling if all of the members scored LogRAi < -1 (Figure 3A-B). ROC analysis gives AUC = 0.78 (Figure S4A) when considering high-confidence known coupling data and suggested a threshold of LogRAi ≥ -1.0 for defining true couplings.   The score associated to this interaction has a LogRAi ≥ -1.0.
11. AVPR2 (Vasopressin V2 receptor) up-regulates the activity of GNAL by binding.
  Evidence (PMID 31160049; Homo sapiens, HEK-293A cell; GPCR-Ga dataset): Here we systematically quantified ligand-induced interactions between 148 GPCRs and all 11 unique G alpha subunit C-termini. For each receptor, we probed chimeric G alpha subunit activation via a transforming growth factor-alpha (TGF alpha) shedding response in HEK293 cells lacking endogenous Gq/11- and G12/13- signaling.   We defined positive coupling if any member of the subfamily scored LogRAi ≥ -1 and negative coupling if all of the members scored LogRAi < -1 (Figure 3A-B). ROC analysis gives AUC = 0.78 (Figure S4A) when considering high-confidence known coupling data and suggested a threshold of LogRAi ≥ -1.0 for defining true couplings.   The score associated to this interaction has a LogRAi ≥ -1.0.
12. BDKRB1 (B1 bradykinin receptor) up-regulates the activity of GNAL by binding.
  Evidence (PMID 31160049; Homo sapiens, HEK-293A cell; GPCR-Ga dataset): Here we systematically quantified ligand-induced interactions between 148 GPCRs and all 11 unique G alpha subunit C-termini. For each receptor, we probed chimeric G alpha subunit activation via a transforming growth factor-alpha (TGF alpha) shedding response in HEK293 cells lacking endogenous Gq/11- and G12/13- signaling.   We defined positive coupling if any member of the subfamily scored LogRAi ≥ -1 and negative coupling if all of the members scored LogRAi < -1 (Figure 3A-B). ROC analysis gives AUC = 0.78 (Figure S4A) when considering high-confidence known coupling data and suggested a threshold of LogRAi ≥ -1.0 for defining true couplings.   The score associated to this interaction has a LogRAi ≥ -1.0.
13. CCKAR (Cholecystokinin receptor type A) up-regulates the activity of GNAL by binding.
  Evidence (PMID 31160049; Homo sapiens, HEK-293A cell; GPCR-Ga dataset): Here we systematically quantified ligand-induced interactions between 148 GPCRs and all 11 unique G alpha subunit C-termini. For each receptor, we probed chimeric G alpha subunit activation via a transforming growth factor-alpha (TGF alpha) shedding response in HEK293 cells lacking endogenous Gq/11- and G12/13- signaling.   We defined positive coupling if any member of the subfamily scored LogRAi ≥ -1 and negative coupling if all of the members scored LogRAi < -1 (Figure 3A-B). ROC analysis gives AUC = 0.78 (Figure S4A) when considering high-confidence known coupling data and suggested a threshold of LogRAi ≥ -1.0 for defining true couplings.   The score associated to this interaction has a LogRAi ≥ -1.0.
14. CCKBR (Gastrin/cholecystokinin type B receptor) up-regulates the activity of GNAL by binding.
  Evidence (PMID 31160049; Homo sapiens, HEK-293A cell; GPCR-Ga dataset): Here we systematically quantified ligand-induced interactions between 148 GPCRs and all 11 unique G alpha subunit C-termini. For each receptor, we probed chimeric G alpha subunit activation via a transforming growth factor-alpha (TGF alpha) shedding response in HEK293 cells lacking endogenous Gq/11- and G12/13- signaling.   We defined positive coupling if any member of the subfamily scored LogRAi ≥ -1 and negative coupling if all of the members scored LogRAi < -1 (Figure 3A-B). ROC analysis gives AUC = 0.78 (Figure S4A) when considering high-confidence known coupling data and suggested a threshold of LogRAi ≥ -1.0 for defining true couplings.   The score associated to this interaction has a LogRAi ≥ -1.0.
15. DRD1 (Dopamine receptor D1) up-regulates the activity of GNAL by binding.
  Evidence (PMID 31160049; Homo sapiens; GPCR-Ga dataset): Here we systematically quantified ligand-induced interactions between 148 GPCRs and all 11 unique G alpha subunit C-termini. For each receptor, we probed chimeric G alpha subunit activation via a transforming growth factor-alpha (TGF alpha) shedding response in HEK293 cells lacking endogenous Gq/11- and G12/13- signaling.   We defined positive coupling if any member of the subfamily scored LogRAi ≥ -1 and negative coupling if all of the members scored LogRAi < -1 (Figure 3A-B). ROC analysis gives AUC = 0.78 (Figure S4A) when considering high-confidence known coupling data and suggested a threshold of LogRAi ≥ -1.0 for defining true couplings.   The score associated to this interaction has a LogRAi ≥ -1.0.
16. DRD5 (Dopamine receptor D5) up-regulates the activity of GNAL by binding.
  Evidence (PMID 31160049; Homo sapiens, HEK-293A cell; GPCR-Ga dataset): Here we systematically quantified ligand-induced interactions between 148 GPCRs and all 11 unique G alpha subunit C-termini. For each receptor, we probed chimeric G alpha subunit activation via a transforming growth factor-alpha (TGF alpha) shedding response in HEK293 cells lacking endogenous Gq/11- and G12/13- signaling.   We defined positive coupling if any member of the subfamily scored LogRAi ≥ -1 and negative coupling if all of the members scored LogRAi < -1 (Figure 3A-B). ROC analysis gives AUC = 0.78 (Figure S4A) when considering high-confidence known coupling data and suggested a threshold of LogRAi ≥ -1.0 for defining true couplings.   The score associated to this interaction has a LogRAi ≥ -1.0.
17. EDNRA (Endothelin-1 receptor) up-regulates the activity of GNAL by binding.
  Evidence (PMID 31160049; Homo sapiens, HEK-293A cell; GPCR-Ga dataset): Here we systematically quantified ligand-induced interactions between 148 GPCRs and all 11 unique G alpha subunit C-termini. For each receptor, we probed chimeric G alpha subunit activation via a transforming growth factor-alpha (TGF alpha) shedding response in HEK293 cells lacking endogenous Gq/11- and G12/13- signaling.   We defined positive coupling if any member of the subfamily scored LogRAi ≥ -1 and negative coupling if all of the members scored LogRAi < -1 (Figure 3A-B). ROC analysis gives AUC = 0.78 (Figure S4A) when considering high-confidence known coupling data and suggested a threshold of LogRAi ≥ -1.0 for defining true couplings.   The score associated to this interaction has a LogRAi ≥ -1.0.
18. EDNRB (Endothelin receptor type B) up-regulates the activity of GNAL by binding.
  Evidence (PMID 31160049; Homo sapiens, HEK-293A cell; GPCR-Ga dataset): Here we systematically quantified ligand-induced interactions between 148 GPCRs and all 11 unique G alpha subunit C-termini. For each receptor, we probed chimeric G alpha subunit activation via a transforming growth factor-alpha (TGF alpha) shedding response in HEK293 cells lacking endogenous Gq/11- and G12/13- signaling.   We defined positive coupling if any member of the subfamily scored LogRAi ≥ -1 and negative coupling if all of the members scored LogRAi < -1 (Figure 3A-B). ROC analysis gives AUC = 0.78 (Figure S4A) when considering high-confidence known coupling data and suggested a threshold of LogRAi ≥ -1.0 for defining true couplings.   The score associated to this interaction has a LogRAi ≥ -1.0.
19. F2RL2 (Proteinase-activated receptor 3) up-regulates the activity of GNAL by binding.
  Evidence (PMID 31160049; Homo sapiens, HEK-293A cell; GPCR-Ga dataset): Here we systematically quantified ligand-induced interactions between 148 GPCRs and all 11 unique G alpha subunit C-termini. For each receptor, we probed chimeric G alpha subunit activation via a transforming growth factor-alpha (TGF alpha) shedding response in HEK293 cells lacking endogenous Gq/11- and G12/13- signaling.   We defined positive coupling if any member of the subfamily scored LogRAi ≥ -1 and negative coupling if all of the members scored LogRAi < -1 (Figure 3A-B). ROC analysis gives AUC = 0.78 (Figure S4A) when considering high-confidence known coupling data and suggested a threshold of LogRAi ≥ -1.0 for defining true couplings.   The score associated to this interaction has a LogRAi ≥ -1.0.
20. F2RL3 (Proteinase-activated receptor 4) up-regulates the activity of GNAL by binding.
  Evidence (PMID 31160049; Homo sapiens, HEK-293A cell; GPCR-Ga dataset): Here we systematically quantified ligand-induced interactions between 148 GPCRs and all 11 unique G alpha subunit C-termini. For each receptor, we probed chimeric G alpha subunit activation via a transforming growth factor-alpha (TGF alpha) shedding response in HEK293 cells lacking endogenous Gq/11- and G12/13- signaling.   We defined positive coupling if any member of the subfamily scored LogRAi ≥ -1 and negative coupling if all of the members scored LogRAi < -1 (Figure 3A-B). ROC analysis gives AUC = 0.78 (Figure S4A) when considering high-confidence known coupling data and suggested a threshold of LogRAi ≥ -1.0 for defining true couplings.   The score associated to this interaction has a LogRAi ≥ -1.0.
21. FFAR1 (Free fatty acid receptor 1) up-regulates the activity of GNAL by binding.
  Evidence (PMID 31160049; Homo sapiens, HEK-293A cell; GPCR-Ga dataset): Here we systematically quantified ligand-induced interactions between 148 GPCRs and all 11 unique G alpha subunit C-termini. For each receptor, we probed chimeric G alpha subunit activation via a transforming growth factor-alpha (TGF alpha) shedding response in HEK293 cells lacking endogenous Gq/11- and G12/13- signaling.   We defined positive coupling if any member of the subfamily scored LogRAi ≥ -1 and negative coupling if all of the members scored LogRAi < -1 (Figure 3A-B). ROC analysis gives AUC = 0.78 (Figure S4A) when considering high-confidence known coupling data and suggested a threshold of LogRAi ≥ -1.0 for defining true couplings.   The score associated to this interaction has a LogRAi ≥ -1.0.
22. FFAR2 (Free fatty acid receptor 2) up-regulates the activity of GNAL by binding.
  Evidence (PMID 31160049; Homo sapiens, HEK-293A cell; GPCR-Ga dataset): Here we systematically quantified ligand-induced interactions between 148 GPCRs and all 11 unique G alpha subunit C-termini. For each receptor, we probed chimeric G alpha subunit activation via a transforming growth factor-alpha (TGF alpha) shedding response in HEK293 cells lacking endogenous Gq/11- and G12/13- signaling.   We defined positive coupling if any member of the subfamily scored LogRAi ≥ -1 and negative coupling if all of the members scored LogRAi < -1 (Figure 3A-B). ROC analysis gives AUC = 0.78 (Figure S4A) when considering high-confidence known coupling data and suggested a threshold of LogRAi ≥ -1.0 for defining true couplings.   The score associated to this interaction has a LogRAi ≥ -1.0.
23. FFAR4 (Free fatty acid receptor 4) up-regulates the activity of GNAL by binding.
  Evidence (PMID 31160049; Homo sapiens, HEK-293A cell; GPCR-Ga dataset): Here we systematically quantified ligand-induced interactions between 148 GPCRs and all 11 unique G alpha subunit C-termini. For each receptor, we probed chimeric G alpha subunit activation via a transforming growth factor-alpha (TGF alpha) shedding response in HEK293 cells lacking endogenous Gq/11- and G12/13- signaling.   We defined positive coupling if any member of the subfamily scored LogRAi ≥ -1 and negative coupling if all of the members scored LogRAi < -1 (Figure 3A-B). ROC analysis gives AUC = 0.78 (Figure S4A) when considering high-confidence known coupling data and suggested a threshold of LogRAi ≥ -1.0 for defining true couplings.   The score associated to this interaction has a LogRAi ≥ -1.0.
24. GHSR (Growth hormone secretagogue receptor type 1) up-regulates the activity of GNAL by binding.
  Evidence (PMID 31160049; Homo sapiens, HEK-293A cell; GPCR-Ga dataset): Here we systematically quantified ligand-induced interactions between 148 GPCRs and all 11 unique G alpha subunit C-termini. For each receptor, we probed chimeric G alpha subunit activation via a transforming growth factor-alpha (TGF alpha) shedding response in HEK293 cells lacking endogenous Gq/11- and G12/13- signaling.   We defined positive coupling if any member of the subfamily scored LogRAi ≥ -1 and negative coupling if all of the members scored LogRAi < -1 (Figure 3A-B). ROC analysis gives AUC = 0.78 (Figure S4A) when considering high-confidence known coupling data and suggested a threshold of LogRAi ≥ -1.0 for defining true couplings.   The score associated to this interaction has a LogRAi ≥ -1.0.
25. GNRHR (Gonadotropin-releasing hormone receptor) up-regulates the activity of GNAL by binding.
  Evidence (PMID 31160049; Homo sapiens, HEK-293A cell; GPCR-Ga dataset): Here we systematically quantified ligand-induced interactions between 148 GPCRs and all 11 unique G alpha subunit C-termini. For each receptor, we probed chimeric G alpha subunit activation via a transforming growth factor-alpha (TGF alpha) shedding response in HEK293 cells lacking endogenous Gq/11- and G12/13- signaling.   We defined positive coupling if any member of the subfamily scored LogRAi ≥ -1 and negative coupling if all of the members scored LogRAi < -1 (Figure 3A-B). ROC analysis gives AUC = 0.78 (Figure S4A) when considering high-confidence known coupling data and suggested a threshold of LogRAi ≥ -1.0 for defining true couplings.   The score associated to this interaction has a LogRAi ≥ -1.0.
26. GPR119 (Glucose-dependent insulinotropic receptor) up-regulates the activity of GNAL by binding.
  Evidence (PMID 31160049; Homo sapiens, HEK-293A cell; GPCR-Ga dataset): Here we systematically quantified ligand-induced interactions between 148 GPCRs and all 11 unique G alpha subunit C-termini. For each receptor, we probed chimeric G alpha subunit activation via a transforming growth factor-alpha (TGF alpha) shedding response in HEK293 cells lacking endogenous Gq/11- and G12/13- signaling.   We defined positive coupling if any member of the subfamily scored LogRAi ≥ -1 and negative coupling if all of the members scored LogRAi < -1 (Figure 3A-B). ROC analysis gives AUC = 0.78 (Figure S4A) when considering high-confidence known coupling data and suggested a threshold of LogRAi ≥ -1.0 for defining true couplings.   The score associated to this interaction has a LogRAi ≥ -1.0.
27. GPR132 (Probable G protein-coupled receptor 132) up-regulates the activity of GNAL by binding.
  Evidence (PMID 31160049; Homo sapiens, HEK-293A cell; GPCR-Ga dataset): Here we systematically quantified ligand-induced interactions between 148 GPCRs and all 11 unique G alpha subunit C-termini. For each receptor, we probed chimeric G alpha subunit activation via a transforming growth factor-alpha (TGF alpha) shedding response in HEK293 cells lacking endogenous Gq/11- and G12/13- signaling.   We defined positive coupling if any member of the subfamily scored LogRAi ≥ -1 and negative coupling if all of the members scored LogRAi < -1 (Figure 3A-B). ROC analysis gives AUC = 0.78 (Figure S4A) when considering high-confidence known coupling data and suggested a threshold of LogRAi ≥ -1.0 for defining true couplings.   The score associated to this interaction has a LogRAi ≥ -1.0.
28. GPR174 (Probable G protein-coupled receptor 174) up-regulates the activity of GNAL by binding.
  Evidence (PMID 31160049; Homo sapiens, HEK-293A cell; GPCR-Ga dataset): Here we systematically quantified ligand-induced interactions between 148 GPCRs and all 11 unique G alpha subunit C-termini. For each receptor, we probed chimeric G alpha subunit activation via a transforming growth factor-alpha (TGF alpha) shedding response in HEK293 cells lacking endogenous Gq/11- and G12/13- signaling.   We defined positive coupling if any member of the subfamily scored LogRAi ≥ -1 and negative coupling if all of the members scored LogRAi < -1 (Figure 3A-B). ROC analysis gives AUC = 0.78 (Figure S4A) when considering high-confidence known coupling data and suggested a threshold of LogRAi ≥ -1.0 for defining true couplings.   The score associated to this interaction has a LogRAi ≥ -1.0.
29. GRPR (Gastrin-releasing peptide receptor) up-regulates the activity of GNAL by binding.
  Evidence (PMID 31160049; Homo sapiens, HEK-293A cell; GPCR-Ga dataset): Here we systematically quantified ligand-induced interactions between 148 GPCRs and all 11 unique G alpha subunit C-termini. For each receptor, we probed chimeric G alpha subunit activation via a transforming growth factor-alpha (TGF alpha) shedding response in HEK293 cells lacking endogenous Gq/11- and G12/13- signaling.   We defined positive coupling if any member of the subfamily scored LogRAi ≥ -1 and negative coupling if all of the members scored LogRAi < -1 (Figure 3A-B). ROC analysis gives AUC = 0.78 (Figure S4A) when considering high-confidence known coupling data and suggested a threshold of LogRAi ≥ -1.0 for defining true couplings.   The score associated to this interaction has a LogRAi ≥ -1.0.
30. HRH1 (Histamine H1 receptor) up-regulates the activity of GNAL by binding.
  Evidence (PMID 31160049; Homo sapiens, HEK-293A cell; GPCR-Ga dataset): Here we systematically quantified ligand-induced interactions between 148 GPCRs and all 11 unique G alpha subunit C-termini. For each receptor, we probed chimeric G alpha subunit activation via a transforming growth factor-alpha (TGF alpha) shedding response in HEK293 cells lacking endogenous Gq/11- and G12/13- signaling.   We defined positive coupling if any member of the subfamily scored LogRAi ≥ -1 and negative coupling if all of the members scored LogRAi < -1 (Figure 3A-B). ROC analysis gives AUC = 0.78 (Figure S4A) when considering high-confidence known coupling data and suggested a threshold of LogRAi ≥ -1.0 for defining true couplings.   The score associated to this interaction has a LogRAi ≥ -1.0.
31. HRH2 (Histamine H2 receptor) up-regulates the activity of GNAL by binding.
  Evidence (PMID 31160049; Homo sapiens; GPCR-Ga dataset): Here we systematically quantified ligand-induced interactions between 148 GPCRs and all 11 unique G alpha subunit C-termini. For each receptor, we probed chimeric G alpha subunit activation via a transforming growth factor-alpha (TGF alpha) shedding response in HEK293 cells lacking endogenous Gq/11- and G12/13- signaling.   We defined positive coupling if any member of the subfamily scored LogRAi ≥ -1 and negative coupling if all of the members scored LogRAi < -1 (Figure 3A-B). ROC analysis gives AUC = 0.78 (Figure S4A) when considering high-confidence known coupling data and suggested a threshold of LogRAi ≥ -1.0 for defining true couplings.   The score associated to this interaction has a LogRAi ≥ -1.0.
32. HTR4 (5-hydroxytryptamine receptor 4) up-regulates the activity of GNAL by binding.
  Evidence (PMID 31160049; Homo sapiens, HEK-293A cell; GPCR-Ga dataset): Here we systematically quantified ligand-induced interactions between 148 GPCRs and all 11 unique G alpha subunit C-termini. For each receptor, we probed chimeric G alpha subunit activation via a transforming growth factor-alpha (TGF alpha) shedding response in HEK293 cells lacking endogenous Gq/11- and G12/13- signaling.   We defined positive coupling if any member of the subfamily scored LogRAi ≥ -1 and negative coupling if all of the members scored LogRAi < -1 (Figure 3A-B). ROC analysis gives AUC = 0.78 (Figure S4A) when considering high-confidence known coupling data and suggested a threshold of LogRAi ≥ -1.0 for defining true couplings.   The score associated to this interaction has a LogRAi ≥ -1.0.